BMP1: pathway-derived functional interactions
Reactome functional interaction network. Organism: Homo sapiens.

- BMP1 acts on [catalysis] APOA1, COL11A1, COL11A2, COL1A1, COL1A2, COL24A1, COL27A1, COL2A1, COL3A1, COL5A1, COL5A2, COL5A3, COL7A1, HSPG2, LAMA3, LAMB3, LAMC2, LOX, LOXL1.
- BMP1 is acted on by [activation] PCOLCE, PCOLCE2.
- BMP1 is inhibited by (-) [inhibition] A2M.